afloqualone
Homo sapiens, Comparative Toxicogenomics Database, MeSH C033541

Interactions in context:
- UGT1A3 protein results in increased glucuronidation of afloqualone (PMID 15475412)
- Trifluoperazine inhibits the reaction [UGT1A4 protein results in increased glucuronidation of afloqualone] (PMID 15475412)
- UGT1A4 protein results in increased glucuronidation of afloqualone (PMID 15475412)
